Zymomonas mobilis ZM4 (BioModels BIOMD0000001088): Selenocompound metabolism
Organism: Zymomonas mobilis
6 reactions and 5 genes.
The model assigns no subsystems; reactions are grouped by the KEGG pathway of their KEGG reaction, so a group may be only a fragment of its pathway.

1. cystathionine gamma-synthase (R04944), EC 2.5.1.48
   L-Selenocysteine + O-Phosphorylhomoserine <-> Orthophosphate; Phosphate; Phosphoric acid; Orthophosphoric acid + 2 H+;Hydron + L-Selenocystathionine  (cytoplasm)

2. sulfate adenylyltransferase subunit 1 AND 2 (R04929), EC 2.7.7.4
   ATP; Adenosine 5'-triphosphate + 3 H+;Hydron + Selenate; Selenic acid -> Diphosphate; Diphosphoric acid; Pyrophosphate; Pyrophosphoric acid; PPi + Adenylylselenate; Adenosine-5'-phosphoselenate  (cytoplasm)
   Genes: Q5NRM6 and Q5NRM5

3. thioredoxin reductase (NADPH) (R09372), EC 1.8.1.9
   2 NADPH; TPNH; Reduced nicotinamide adenine dinucleotide phosphate + 2 H+;Hydron + Methylselenic acid; Methylseleninate -> 2 H2O;Water + 2 NADP+; NADP; Nicotinamide adenine dinucleotide phosphate; beta-Nicotinamide adenine dinucleotide phosphate; TPN; Triphosphopyridine nucleotide; beta-NADP+ + Methaneselenol; Methylselenol  (cytoplasm)
   Genes: H2VFN3

4. thioredoxin reductase (NADPH) (R03596), EC 1.8.1.9
   3 H2O;Water + 3 NADP+; NADP; Nicotinamide adenine dinucleotide phosphate; beta-Nicotinamide adenine dinucleotide phosphate; TPN; Triphosphopyridine nucleotide; beta-NADP+ + Hydrogen selenide; Selenide -> 3 NADPH; TPNH; Reduced nicotinamide adenine dinucleotide phosphate + 4 H+;Hydron + Selenite  (cytoplasm)
   Genes: H2VFN3

5. 5-methyltetrahydrofolate-homocysteine methyltransferase or  5-methyltetrahydropteroyltriglutamate-homocysteine methyltransferase (R09365), EC 2.1.1.13, 2.1.1.14
   4 H+;Hydron + 5-Methyltetrahydropteroyltri-L-glutamate + Selenohomocysteine -> Tetrahydropteroyltri-L-glutamate; (6S)-H4PteGlu3 + L-Selenomethionine  (cytoplasm)
   Genes: Q5NLP1 or Q5NNT6

6. cystathionine gamma-synthase (R04946), EC 2.5.1.48
   O-Succinyl-L-homoserine; O4-Succinyl-L-homoserine; O-Succinylhomoserine + L-Selenocysteine <-> Succinate; Succinic acid; Butanedionic acid; Ethylenesuccinic acid + H+;Hydron + L-Selenocystathionine  (cytoplasm)

Genes: Q5NRM6, Q5NRM5, H2VFN3, Q5NLP1, Q5NNT6